# HpxR regulon

Organism: Cupriavidus taiwanensis
Source: RegPrecise 3
Regulator type: Transcription factor
Regulation mode: repressor
Size: 3 genes in 1 operons
Method: comparative genomics reconstruction; positions are relative to the first gene's start codon

Regulated operons:
Operon uraA-COG0402-PF01925
  Site: TTACCAAAACGTTTTTGTTA at -203 (score 6.9)
  uraA (RALTA_B0719): Xanthine/uracil permease
  COG0402 (RALTA_B0720): Cytosine deaminase and related metal-dependent hydrolases
  PF01925 (RALTA_B0721): Protein of unknown function DUF81

Biological process: Xanthine utilization
Effector: Xanthine
Regulator family: LacI
Regulator locus tag: RALTA_B0723
Regulog: HpxR - Ralstonia
